Caption: Biosynthesis pathway of PE to show the incorporation of 13C-isotope in the compound. Here, * means 13C-isotope; PHGDH, phosphoglycerate dehydrogenase; PSAT, phosphoserine aminotransferase; PSP, phosphoserine phosphatase; ATP, adenosine triphosphate; ADP, adenosine diphosphate; CTP, cytidine triphosphate; PPi, pyrophosphate; CMP, cytidine monophosphate
Paper: Accumulation of 13C-labeled phosphatidylethanolamine in the termite abdomen revealed by correlative isotope microscopy and mass microscopy. Rafia Ferdous, et al. Microscopy (Oxf). 2026 Jun;75(3). PMC13280757, F9
Pathway figure: Biosynthesis pathway of PE to show the incorporation of 13C-isotope in the compound
